FPR3
Class: G protein-coupled receptor
Family: Formylpeptide receptors
Genes: human FPR3; mouse Fpr3; rat Fpr3

Ligands:
Endogenous: F2L [HEBP1] (agonist, full agonist, selective; pEC50 8.0-8.2; human; PMID 15623572, 21709160)
Endogenous: annexin I-(2-26) [ANXA1] (agonist, full agonist; pEC50 5.0-7.0; human; PMID 15187149)
Endogenous: humanin [MT-RNR2] (agonist, full agonist; pEC50 8.9; human; PMID 15465011)
F2L-[125I]Tyr (agonist, full agonist; pKd 8.0; human; PMID 15623572)
Hp(2-20) (agonist, full agonist; pEC50 5.0; human; PMID 11602630)
LXA4 (agonist, full agonist; pKd 8.8; mouse; PMID 9151906)
WKYMVm (agonist, full agonist; pEC50 8.5; human; PMID 11285256)
fMet-Met-Tyr-Ala-Leu-Phe (agonist, full agonist; pEC50 6.0; human; PMID 16025565)
WRWWWW (antagonist; pIC50 6.0; human; PMID 16476585)